Itpka: innate immunity interactions
Curated in InnateDB. Organism: Mus musculus.

- Irf8 interacts with Itpka (physical association; Itpka dna). chromatin immunoprecipitation array, macrophage, ascites, PMID 21731497